One subsystem of iECDH1ME8569_1439, a genome-scale metabolic model of Escherichia coli DH1: 16 reactions and 15 genes.
The model file names no subsystems; reactions are grouped by the subsystem or pathway that their identifiers have in BiGG, VMH, KEGG or MetaCyc, so a group may be only a fragment of its pathway.

reaction | equation | compartment | EC | gene rule | PMID
Dihydroxy-acid dehydratase (2,3-dihydroxy-3-methylbutanoate) | (R)-2,3-Dihydroxy-3-methylbutanoate -> 3-Methyl-2-oxobutanoate + H2O | cytosol | 4.2.1.9 | ilvD [ECDH1ME8569_3652] | -
2-isopropylmalate synthase | 3-Methyl-2-oxobutanoate + Acetyl-CoA + H2O -> 3-Carboxy-3-hydroxy-4-methylpentanoate + CoA + H+ | cytosol | 2.3.3.13 | leuA [ECDH1ME8569_0072] | -
2-isopropylmalate hydratase | 2-Isopropylmaleate + H2O <-> 3-Carboxy-3-hydroxy-4-methylpentanoate | cytosol | 4.2.1.33 | leuD [ECDH1ME8569_0069] and leuC [ECDH1ME8569_0070] | -
Valine transaminase | 2-Oxoglutarate + L-Valine <-> 3-Methyl-2-oxobutanoate + L-Glutamate | cytosol | 2.6.1.42, 2.6.1.6 | ilvE [ECDH1ME8569_3651] | -
Valine-pyruvate aminotransferase | 3-Methyl-2-oxobutanoate + L-Alanine <-> Pyruvate + L-Valine | cytosol | 2.6.1.66 | avtA [ECDH1ME8569_3453] | -
Acetolactate synthase | H+ + 2 Pyruvate -> (S)-2-Acetolactate + CO2 | cytosol | 2.2.1.6 | (ilvN [ECDH1ME8569_3555] and ilvB [ECDH1ME8569_3556]) or (ilvI [ECDH1ME8569_0075] and ilvH [ECDH1ME8569_0076]) | -
Ketol-acid reductoisomerase (2,3-dihydroxy-3-methylbutanoate) | (R)-2,3-Dihydroxy-3-methylbutanoate + NADP+ <-> (S)-2-Acetolactate + H+ + NADPH | cytosol | 1.1.1.86, 1.1.1.383 | ilvC [ECDH1ME8569_3655] | -
2-aceto-2-hydroxybutanoate synthase | 2-Oxobutanoate + H+ + Pyruvate -> (S)-2-Aceto-2-hydroxybutanoate + CO2 | cytosol | 2.2.1.6 | (ilvN [ECDH1ME8569_3555] and ilvB [ECDH1ME8569_3556]) or (ilvI [ECDH1ME8569_0075] and ilvH [ECDH1ME8569_0076]) | -
Ketol-acid reductoisomerase (2-Acetolactate) | (S)-2-Aceto-2-hydroxybutanoate + H+ + NADPH <-> (R)-2,3-Dihydroxy-3-methylpentanoate + NADP+ | cytosol | 1.1.1.86 | ilvC [ECDH1ME8569_3655] | -
Dihydroxy-acid dehydratase (2,3-dihydroxy-3-methylpentanoate) | (R)-2,3-Dihydroxy-3-methylpentanoate -> (S)-3-Methyl-2-oxopentanoate + H2O | cytosol | 4.2.1.9 | ilvD [ECDH1ME8569_3652] | -
Isoleucine transaminase | 2-Oxoglutarate + L-Isoleucine <-> (S)-3-Methyl-2-oxopentanoate + L-Glutamate | cytosol | 2.6.1.42 | ilvE [ECDH1ME8569_3651] | -
Leucine transaminase (irreversible) | 4-Methyl-2-oxopentanoate + L-Glutamate -> 2-Oxoglutarate + L-Leucine | cytosol | 2.6.1.42, 2.6.1.6, 2.6.1.67 | ilvE [ECDH1ME8569_3651] or tyrB [ECDH1ME8569_3911] | -
3-isopropylmalate dehydrogenase | 3-Carboxy-2-hydroxy-4-methylpentanoate + NAD+ -> 3-Carboxy-4-methyl-2-oxopentanoate + H+ + NADH | cytosol | 1.1.1.85 | leuB [ECDH1ME8569_0071] | -
2-Oxo-4-methyl-3-carboxypentanoate decarboxylation | 3-Carboxy-4-methyl-2-oxopentanoate + H+ -> 4-Methyl-2-oxopentanoate + CO2 | cytosol | 1.1.1.85 | none (spontaneous) | -
3-isopropylmalate dehydratase | 3-Carboxy-2-hydroxy-4-methylpentanoate <-> 2-Isopropylmaleate + H2O | cytosol | 4.2.1.33 | leuD [ECDH1ME8569_0069] and leuC [ECDH1ME8569_0070] | -
L-threonine deaminase | L-Threonine -> 2-Oxobutanoate + Ammonium | cytosol | 4.3.1.19 | tdcB [ECDH1ME8569_3010] or ilvA [ECDH1ME8569_3653] | -

Genes: ilvN, ilvB, ilvI, ilvH, ilvD, leuB, leuD, leuC, leuA, ilvC, ilvE, tyrB, tdcB, ilvA, avtA

Subsystem: Valine, leucine, and isoleucine metabolism